CDC14A (Homo sapiens): relations recorded in Comparative Toxicogenomics Database
Pathway Commons computed the links between genes from records about chemicals. Many just mean that two genes share a chemical or a treatment in the cited papers.

CDC14A has its expression controlled by NOG [PMID 27188386].
CDC14A has its state changed by ADIPOQ [PMID 19081562, 27156127]; AKR1C3 [PMID 19010312, 20036328, 27156127]; AQP7 [PMID 11972053, 32406909]; AQP9 [PMID 11972053, 19341753, 32406909]; AS3MT [PMID 28537708, 32406909]; BMP15 [PMID 22366471, 27156127]; BMP2 [PMID 23313114, 27156127]; CGA [PMID 19501113, 20378682, 22451503, 27156127]; CGB3 [PMID 8263139, 18191855, 19368227, 20130263, 22429990, 22461451 and 2 more]; CGB5 [PMID 8263139, 18191855, 19368227, 20130263, 22429990, 22461451 and 2 more]; CGB8 [PMID 8263139, 18191855, 19368227, 20130263, 22429990, 22461451 and 2 more]; COMT [PMID 15288375, 27156127]; CTSL [PMID 23968587, 32406909]; CYP19A1 [PMID 9435150, 16024248, 16030167, 16054388, 16569475, 21259292 and 4 more]; CYP1A1 [PMID 27156127, 31374317]; CYP2C19 [PMID 9714305, 27156127]; ESR1 [PMID 16061840, 27156127]; ESRRA [PMID 20351196, 27156127]; FGF8 [PMID 27156127]; FGF9 [PMID 22798350, 27156127]; FSHB [PMID 8263139, 17028438, 18535249, 19081562, 19501113, 22067323 and 12 more]; GDF9 [PMID 22366471, 27156127]; GSTO1 [PMID 16930657, 32406909]; HSD17B1 [PMID 16054388, 18855374, 27156127]; HSD17B12 [PMID 16166196, 17280614, 17641292, 27156127].
CDC14A has its state changed by HSD17B2 [PMID 16054388, 27156127]; HSD17B4 [PMID 16054388, 27156127]; HSD17B7 [PMID 16054388, 27156127]; IGF1 [PMID 17656051, 19081562, 21239528, 21315524, 22798350, 23152920 and 2 more]; IGF2 [PMID 24055520, 27156127]; LHB [PMID 8263139, 19394185, 23433069, 27156127]; NAMPT [PMID 23315983, 27156127]; PNP [PMID 12928150, 19248796, 32406909]; PRL [PMID 2943108, 12650681, 27156127]; SLCO1B1 [PMID 16479312, 32406909]; SULT1E1 [PMID 27156127]; TGFB1 [PMID 18635743, 27156127]; TNF [PMID 16030167, 27156127].
CDC14A is affected by 17beta-estradiol [PMID 27156127]; CGP 52608 [PMID 28238834]; Copper [PMID 30911355]; FR900359 [PMID 37730182]; GW 3965 [PMID 31437187]; N(alpha)-methyl-L-tryptophan [PMID 31054353]; O-methyleugenol [PMID 32234424]; arsenite(3-) [PMID 32406909]; benzo[a]pyrene [PMID 19770486, 22316170]; bisphenol A [PMID 31601247]; chelator [PMID 30911355]; cisplatin [PMID 27392435]; desferrioxamine B [PMID 16760464]; diuron [PMID 35967413]; dorsomorphin [PMID 27188386]; doxorubicin [PMID 29803840]; entinostat [PMID 26272509, 27188386]; fulvestrant [PMID 31601247]; leflunomide [PMID 28988120]; ozone [PMID 35430440]; phenylmercury acetate [PMID 26272509, 27188386]; quercetin [PMID 23727915]; silver(1+) nitrate [PMID 22831968]; sodium arsenite [PMID 28589171, 34032870, 37682722]; sunitinib [PMID 31533062].
CDC14A is affected by trichostatin A [PMID 24935251, 26272509, 27188386]; triclosan [PMID 30510588]; urethane [PMID 28818685]; valproic acid [PMID 23179753, 24383497, 25979313, 26272509, 27188386, 28001369]; zoledronic acid [PMID 24714768].
CDC14A is in a complex with ESR1; G3BP1; RORA.